Cycloheximide
Bos taurus, Comparative Toxicogenomics Database, MeSH D003513

Interactions in context:
- Cycloheximide promotes the reaction [ALB protein results in increased phosphorylation of MAPK1 protein] (PMID 23994741)
- Cycloheximide promotes the reaction [ALB protein results in increased phosphorylation of MAPK3 protein] (PMID 23994741)
- Cycloheximide promotes the reaction [Histamine results in increased expression of FOS mRNA] (PMID 2229066)
- Cycloheximide inhibits the reaction [Oxygen deficiency results in increased expression of GAPDH mRNA] (PMID 9486123)
- Cycloheximide inhibits the reaction [2,3-dimethoxy-1,4-naphthoquinone results in increased expression of GCLC mRNA] (PMID 7943345)
- Cycloheximide inhibits the reaction [3,3',4,5'-tetrahydroxystilbene results in increased expression of HMOX1 protein] (PMID 16243536)
- Cycloheximide inhibits the reaction [Acrolein results in increased expression of HMOX1 protein] (PMID 16480751)
- Cycloheximide promotes the reaction [3-O-caffeoyl-1-methylquinic acid results in increased expression of HMOX1 mRNA] (PMID 14732289)
- Cycloheximide inhibits the reaction [Colforsin results in increased expression of PENK protein alternative form] (PMID 6330725)
- Cycloheximide inhibits the reaction [Histamine results in increased expression of PENK mRNA] (PMID 2229066)
- Cycloheximide inhibits the reaction [Nicotine results in increased expression of PENK mRNA] (PMID 2229066)
- Cycloheximide inhibits the reaction [Reserpine results in increased expression of PENK protein alternative form] (PMID 6330725)
- Cycloheximide inhibits the reaction [Tetrabenazine results in increased expression of PENK mRNA] (PMID 1970506)
- Cycloheximide inhibits the reaction [POMC protein modified form results in increased chemical synthesis of Adrenal Cortex Hormones] (PMID 2993719)
- Cycloheximide inhibits the reaction [Rosiglitazone results in increased expression of PPARG protein] (PMID 17622750)
- Cycloheximide inhibits the reaction [Clozapine results in increased activity of SLC6A2 protein] (PMID 11359867)
- Cycloheximide inhibits the reaction [Histamine results in increased expression of TH mRNA] (PMID 2229066)

Effects on cell and tissue processes:
- Cycloheximide inhibits the reaction [ethyl 5-amino-6,7,8,9-tetrahydro-2-methyl-4-phenylbenzo(1,8)naphthyridine-3-carboxylate inhibits the reaction [Veratridine results in increased cell death]], in Adrenal Medulla, Chromaffin Cells, Cells, Cultured (PMID 15111641)
